L-ascorbate biosynthesis IV (MetaCyc pathway)

9 reactions in ModelSEED biochemistry, ordered through shared intermediates.

1. H2O + L-Gulonolactone => H+ + Gulonate
  L-Gulono-1,4-lactone lactonohydrolase, rxn02100; EC 3.1.1.17, 3.1.1.25; dG'0 -5.9 +/- 0.6 kcal/mol (eQuilibrator)
2. NADP + Gulonate <=> NADPH + H+ + Glucuronate
  L-Gulonate:NADP+ 6-oxidoreductase, rxn01079; EC 1.1.1.19; dG'0 5.0 +/- 0.5 kcal/mol (eQuilibrator)
3. H2O + UDPglucuronate => UDP + H+ + Glucuronate
  UDP-glucuronate glucuronohydrolase, rxn14144; EC 2.4.1.17, 3.2.1.-; dG'0 -8.2 +/- 1.6 kcal/mol (dGPredictor)
4. H2O + UDPglucuronate => UDP + H+ + beta-D-Glucuronic acid
  UDP-glucuronate glucuronohydrolase, rxn15770; EC 2.4.1.17, 3.2.1.-; dG'0 -3.6 +/- 0.5 kcal/mol (eQuilibrator)
5. NADP + Gulonate <=> NADPH + H+ + beta-D-Glucuronic acid
  L-Gulonate:NADP+ 6-oxidoreductase, rxn15212; EC 1.1.1.19; dG'0 4.8 +/- 0.4 kcal/mol (eQuilibrator)
6. O2 + L-Gulonolactone => H2O2 + L-xylo-hex-3-ulono-1,4-lactone
  GLO, rxn20008
7. L-xylo-hex-3-ulono-1,4-lactone <=> L-Ascorbate + H+
  RXN-8784.c, rxn25147
8. H2O + UDPglucuronate <=> UDP + H+ + GLUCURONATE
  RXN3DJ-64.c, rxn26730; EC 3.2.1.-; dG'0 -1.6 +/- 0.6 kcal/mol (eQuilibrator)
9. NADP + Gulonate <=> NADPH + H+ + GLUCURONATE
  glucuronate reductase, rxn19821; EC 1.1.1.19; dG'0 6.9 +/- 0.3 kcal/mol (eQuilibrator)

Classes: Ascorbate Biosynthesis; Vitamin Biosynthesis; Cofactor, Prosthetic Group, Electron Carrier, and Vitamin Biosynthesis